tRNA(Ile) (cpd11915) in ModelSEED biochemistry

formula C10H12N5O3R, charge 0, mass 251.0

KEGG C01644; BiGG trnaile

Formed in:
- 4.2 ATP + 0.05 L-Lysyl-tRNA + 0.13 L-Alanyl-tRNA + 0.07 L-Leucyl-tRNA + 0.03 L-Arginyl-tRNA + 0.04 Gln-tRNA(Gln) + 0.2 Glycyl-tRNA(Gly) + 0.02 L-Methionyl-tRNA + 0.04 L-Seryl-tRNA(Ser) + 0.08 L-Valyl-tRNA(Val) + 0.04 L-Prolyl-tRNA(Pro) + 0.02 L-Tyrosyl-tRNA(Tyr) + 0.04 L-Aspartyl-tRNA(Asp) + 0.04 L-Glutamyl-tRNA-Glu + 0.01 L-Histidyl-tRNA(His) + 0.05 L-Threonyl-tRNA(Thr) + 0.02 L-Cysteinyl-tRNA(Cys) + 0.05 L-Isoleucyl-tRNA(Ile) + 0.04 Asn-tRNA(Asn) + 0.02 L-Phenylalanyl-tRNA(Phe) + 0.01 L-Tryptophanyl-tRNA(Trp) <=> 4.2 ADP + 4.2 Phosphate + 0.0988 Protein + 0.02 tRNA(Tyr) + 0.13 tRNA(Ala) + 0.03 tRNA(Arg) + 0.04 tRNA(Asn) + 0.04 tRNA(Asp) + 0.02 tRNA(Cys) + 0.04 tRNA(Gln) + 0.04 tRNA-Glu + 0.2 tRNA(Gly) + 0.01 tRNA(His) + 0.05 tRNA(Ile) + 0.07 tRNA(Leu) + 0.05 tRNA(Lys) + 0.02 tRNA(Met) + 0.02 tRNA(Phe) + 0.04 tRNA(Pro) + 0.04 tRNA(Ser) + 0.05 tRNA(Thr) + 0.01 tRNA(Trp) + 0.08 tRNA(Val) (rxn12192)
- 19974 H2O + 19944 GTP + 1083 L-Alanyl-tRNA + 777 L-Leucyl-tRNA + 449 L-Arginyl-tRNA + 524 Gln-tRNA(Gln) + 934 Glycyl-tRNA(Gly) + 257 L-Methionyl-tRNA + 598 L-Seryl-tRNA(Ser) + 596 L-Valyl-tRNA(Val) + 436 L-Prolyl-tRNA(Pro) + 253 L-Tyrosyl-tRNA(Tyr) + 660 L-Aspartyl-tRNA(Asp) + 612 L-Glutamyl-tRNA-Glu + 177 L-Histidyl-tRNA(His) + 566 L-Threonyl-tRNA(Thr) + 107 L-Cysteinyl-tRNA(Cys) + 506 L-Isoleucyl-tRNA(Ile) + 507 Asn-tRNA(Asn) + 330 L-Phenylalanyl-tRNA(Phe) + 125 L-Tryptophanyl-tRNA(Trp) + 505 L-Lysine-tRNA (Lys) <=> 19944 Phosphate + 19944 GDP + 28346 H+ + 253 tRNA(Tyr) + 1083 tRNA(Ala) + 449 tRNA(Arg) + 507 tRNA(Asn) + 660 tRNA(Asp) + 107 tRNA(Cys) + 524 tRNA(Gln) + 612 tRNA-Glu + 934 tRNA(Gly) + 177 tRNA(His) + 506 tRNA(Ile) + 777 tRNA(Leu) + 505 tRNA(Lys) + 257 tRNA(Met) + 330 tRNA(Phe) + 436 tRNA(Pro) + 598 tRNA(Ser) + 566 tRNA(Thr) + 125 tRNA(Trp) + 596 tRNA(Val) + protein for shewanella MR-1 (aerobic growth) (rxn13742)
- L-Isoleucyl-tRNA(Ile) <=> tRNA(Ile) + L-Isoleucine_biomass (rxn31123)
- L-Isoleucyl-tRNA(Ile) <=> tRNA(Ile) + C00407_biomass (rxn31615)
Consumed in:
- ATP + L-Isoleucine + tRNA(Ile) <=> PPi + AMP + H+ + L-Isoleucyl-tRNA(Ile) (rxn06440, EC 6.1.1.5)
- ATP [inside] + L-Isoleucine [outside] + tRNA(Ile) [inside] <=> PPi [inside] + AMP [inside] + H+ [outside] + L-Isoleucyl-tRNA(Ile) [inside] (rxn13019)